BioModels BIOMD0000000987: Aubry1995 - Nine-compartment model of fluid-phase endocytosis kinetics in Dictyostelium discoideum

Organism: Dictyostelium discoideum AX2
Publication: doi:10.1007/BF00713556
Annotated as: GO:0006897

Fluid-phase endoeytosis (pinocytosis) kinetics were studied in Dictyostelium discoideum amoebae from the axenic strain Ax-2 that exhibits high rates of fluid-phase endoeytosis when cultured in liquid nutrient media. Fluorescein-labelled dextran (FITC-dextran) was used as a marker in continuous uptake- and in pulse-chase exocytosis experiments. In the latter case, efflux of the marker was monitored on cells loaded for short periods of time and resuspended in marker-free medium. A multicompartmental model was developed which describes satisfactorily fluid-phase endocytosis kinetics. In particular, it accounts correctly for the extended latency period before exocytosis in pulse-chase experiments and it suggests the existence of some sorts of maturation stages in the pathway.

Compartments: Dictyostelium discoideum AX2 (size 1) 

Species
- FITC_Dextran_nine_compartment_model_compartment_1: symbol FITC_Dextran_three_compartment_model_compartment_1; initial 0; CHEBI:37926; CHEBI:52071
- FITC_Dextran_nine_compartment_model_compartment_2: symbol FITC_Dextran_three_compartment_model_compartment_2; initial 0; CHEBI:52071; CHEBI:37926
- FITC_Dextran_nine_compartment_model_compartment_3: symbol FITC_Dextran_three_compartment_model_compartment_3; initial 0; CHEBI:52071; CHEBI:37926
- FITC_Dextran_nine_compartment_model_compartment_4: initial 0; CHEBI:37926; CHEBI:52071
- FITC_Dextran_nine_compartment_model_compartment_5: initial 0; CHEBI:52071; CHEBI:37926
- FITC_Dextran_nine_compartment_model_compartment_6: initial 0; CHEBI:37926; CHEBI:52071
- FITC_Dextran_nine_compartment_model_compartment_7: initial 0; CHEBI:37926; CHEBI:52071
- FITC_Dextran_nine_compartment_model_compartment_8: initial 0; CHEBI:52071; CHEBI:37926
- FITC_Dextran_nine_compartment_model_compartment_9: initial 0; CHEBI:37926; CHEBI:52071

Reactions
1. FITC_Dextran_transfer_between_endo_lysosomal_compartments_1_and_2: FITC_Dextran_nine_compartment_model_compartment_1 => FITC_Dextran_nine_compartment_model_compartment_2
   rate = Dictyostelium_discoideum_AX2 * lambda_compartment_1 * FITC_Dextran_three_compartment_model_compartment_1
   GO:0098927
2. FITC_Dextran_transfer_between_endo_lysosomal_compartments_2_and_3: FITC_Dextran_nine_compartment_model_compartment_2 => FITC_Dextran_nine_compartment_model_compartment_3
   rate = Dictyostelium_discoideum_AX2 * lambda_compartment_2 * FITC_Dextran_three_compartment_model_compartment_2
   GO:0098927
3. FITC_Dextran_efflux_rate: FITC_Dextran_nine_compartment_model_compartment_9 => (nothing)
   rate = Dictyostelium_discoideum_AX2 * lambda_compartment_9 * FITC_Dextran_nine_compartment_model_compartment_9
   GO:0140352
4. FITC_Dextran_transfer_between_endo_lysosomal_compartments_3_and_4: FITC_Dextran_nine_compartment_model_compartment_3 => FITC_Dextran_nine_compartment_model_compartment_4
   rate = Dictyostelium_discoideum_AX2 * lambda_compartment_3 * FITC_Dextran_three_compartment_model_compartment_3
   GO:0098927
5. FITC_Dextran_transfer_between_endo_lysosomal_compartments_4_and_5: FITC_Dextran_nine_compartment_model_compartment_4 => FITC_Dextran_nine_compartment_model_compartment_5
   rate = Dictyostelium_discoideum_AX2 * lambda_compartment_4 * FITC_Dextran_nine_compartment_model_compartment_4
   GO:0098927
6. FITC_Dextran_transfer_between_endo_lysosomal_compartments_5_and_6: FITC_Dextran_nine_compartment_model_compartment_5 => FITC_Dextran_nine_compartment_model_compartment_6
   rate = Dictyostelium_discoideum_AX2 * lambda_compartment_5 * FITC_Dextran_nine_compartment_model_compartment_5
   GO:0098927
7. FITC_Dextran_transfer_between_endo_lysosomal_compartments_6_and_7: FITC_Dextran_nine_compartment_model_compartment_6 => FITC_Dextran_nine_compartment_model_compartment_7
   rate = Dictyostelium_discoideum_AX2 * lambda_compartment_6 * FITC_Dextran_nine_compartment_model_compartment_6
   GO:0098927
8. FITC_Dextran_transfer_between_endo_lysosomal_compartments_7_and_8: FITC_Dextran_nine_compartment_model_compartment_7 => FITC_Dextran_nine_compartment_model_compartment_8
   rate = Dictyostelium_discoideum_AX2 * lambda_compartment_7 * FITC_Dextran_nine_compartment_model_compartment_7
   GO:0098927
9. FITC_Dextran_influx_rate: (nothing) => FITC_Dextran_nine_compartment_model_compartment_1
   rate = Dictyostelium_discoideum_AX2 * Constant_flux__irreversible(mu)
   GO:0098657
10. FITC_Dextran_transfer_between_endo_lysosomal_compartments_8_and_9: FITC_Dextran_nine_compartment_model_compartment_8 => FITC_Dextran_nine_compartment_model_compartment_9
   rate = Dictyostelium_discoideum_AX2 * lambda_compartment_8 * FITC_Dextran_nine_compartment_model_compartment_8
   GO:0098927

Rules and equations
- Total_FITC_Dextran = FITC_Dextran_three_compartment_model_compartment_1 + FITC_Dextran_three_compartment_model_compartment_2 + FITC_Dextran_three_compartment_model_compartment_3 + FITC_Dextran_nine_compartment_model_compartment_4 + FITC_Dextran_nine_compartment_model_compartment_5 + FITC_Dextran_nine_compartment_model_compartment_6 + FITC_Dextran_nine_compartment_model_compartment_7 + FITC_Dextran_nine_compartment_model_compartment_8 + FITC_Dextran_nine_compartment_model_compartment_9

Functions
- Constant_flux__irreversible(v) = v

Parameters
lambda_compartment_1 = 0.09; lambda_compartment_2 = 0.127; lambda_compartment_3 = 0.099; lambda_compartment_4 = 0.09; lambda_compartment_5 = 0.093; lambda_compartment_6 = 0.098; lambda_compartment_7 = 0.098; lambda_compartment_8 = 0.111; lambda_compartment_9 = 0.096; mu = 6.8